MNXR196712: 1-methylurate synthase

Reaction: 1-methyl-7H-xanthine (MNXM1106901) = 1-Methyluric acid (MNXM1372254)
Not balanced or not checked.
Compounds:
- 1-methyl-7H-xanthine (MNXM1106901; chebi:68444), C6H6N4O2, charge 0, SMILES CN1C(=O)NC2=C(NC=N2)C1=O
- 1-Methyluric acid (MNXM1372254; seedM:cpd15075), C6H6N4O3, charge 0, SMILES CN1C(=O)N=C2NC(=O)NC2=C1O

The same reaction in each source database:
- ModelSEED rxn23397 (1-methylurate synthase; RXN-13115.c): 1-Methylxanthine = 1-Methyluric acid
